Biosynthesis of mid-chain acyl sugars in Solanum lycopersicum

Organism: Solanum lycopersicum (NCBI taxon 4081)
Biosynthetic class: saccharide
Locus: GPC_000003965.1, positions 57739270-57782130
Annotation: completeness unknown, quality questionable.

Compounds
- mid-chain acyl sugars

Genes, in cluster order
- LOC101250819 (XP_004243626.1; 596 aa, + strand): probable acyl-activating enzyme 1, peroxisomal. predicted role: biosynthetic, additional; domain order AMP-binding
- LOC101246842 (XP_004243893.1; 431 aa, - strand): acylsugar acyltransferase 3-like. predicted role: biosynthetic, additional; domains Transferase
- LOC101250233 (XP_004243624.1; 398 aa, + strand): 3-hydroxyisobutyryl-CoA hydrolase-like protein 5. predicted role: biosynthetic, additional; domain order ECH
- LOC109120718 (XP_019070278.1; 263 aa, - strand): uncharacterized protein LOC109120718

References: PMID 32613943